Drug: Seratrodast (JAN/USAN/INN)
KEGG drug D01123
Also called: Bronica (TN)

## Properties
* Formula: C22H26O4
* Exact mass: 354.1831
* Mol weight: 354.44

## Efficacy
* Antiasthmatic, Anti-inflammatory, Thromboxane A2 (TXA2) receptor antagonist

## Targets
* TBXA2R

## Pathways of the targets
* Neuroactive ligand-receptor interaction (hsa04080)

## Class
* Anti-allergic agent
* DG01517  Thromboxane A2 receptor antagonist

## Classification
* Anatomical Therapeutic Chemical (ATC) classification > R RESPIRATORY SYSTEM > R03 DRUGS FOR OBSTRUCTIVE AIRWAY DISEASES > R03D OTHER SYSTEMIC DRUGS FOR OBSTRUCTIVE AIRWAY DISEASES > R03DX Other systemic drugs for obstructive airway diseases > R03DX06 Seratrodast
* Drug groups > Anti-allergic agent > DG01517  Thromboxane A2 receptor antagonist
* Target-based classification of drugs > G Protein-coupled receptors > Rhodopsin family > Thromboxane > TBXA2R

## Comment
* ATC code: R03DX06

## Cross-references
* CAS: 112665-43-7
* PubChem: 7848186
* ChEBI: 32126
* LigandBox: D01123
* J-GLOBAL: J391.500J
